# Entecavir (INN)
KEGG drug D07896

Properties
Formula: C12H15N5O3
Exact mass: 277.1175
Mol weight: 277.28

Efficacy
Antiviral, Reverse transcriptase inhibitor

Targets
HBV reverse transcriptase

Pathways of the targets
Viral genome structure (ko03230)
Viral replication (ko03240)
Hepatitis B (ko05161)

Class
Antiviral
DG01890  Nucleoside reverse transcriptase inhibitor (NRTI)

Classification
Anatomical Therapeutic Chemical (ATC) classification > J ANTIINFECTIVES FOR SYSTEMIC USE > J05 ANTIVIRALS FOR SYSTEMIC USE > J05A DIRECT ACTING ANTIVIRALS > J05AF Nucleoside and nucleotide reverse transcriptase inhibitors > J05AF10 Entecavir
Drug groups > Antiviral > DG01890  Nucleoside reverse transcriptase inhibitor (NRTI) > DG00661  Entecavir
Antimicrobials > Antivirals > Genome replication inhibitor > HBV reverse transcriptase inhibitor

Comment
ATC code: J05AF10
Chemical structure group: DG00661
Product (DG00661): D07896<US> D04008<JP/US>

Cross-references
CAS: 142217-69-4
PubChem: 96024592
ChEBI: 473990
LigandBox: D07896
NIKKAJI: J846.317D
